GJA1: pathway-derived functional interactions
Reactome functional interaction network. Organism: Homo sapiens.

- GJA1 is acted on by [activation] CDH2, CTNNA1, CTNNB1, CTNND1, DCTN1, JUP, MAPRE1.
- GJA1 is acted on by [catalysis] AKT1.
- GJA1 is acted on by [expression control] JUN, SP1.
- GJA1 is functionally linked, without direction, to [same complex, shared input] ITGA5, ITGB1, SRC.
- GJA1 is inhibited by (-) [inhibition, same complex, shared input] TJP1.